Proposed model based on current knowledge on the role of tetrapyrroles in drought stress signalling
Tetrapyrrole‐based drought stress signalling. Dilrukshi S. K. Nagahatenna, et al. Plant Biotechnol J. 2015 May;13(4):447-459. PMC5054908, Figure 2

Proposed model based on current knowledge on the role of tetrapyrroles in drought stress signalling. Drought stress induces secondary stress events including chloroplast‐localized oxidative stress, which in turn favours heme production. This enhances accumulation of unbound free heme, the plastid signal, for chloroplast‐to‐nuclear communication. Because free heme is insoluble and cytotoxic, its mobility is likely to be dependent upon both membrane and cytosolic localized heme carrier proteins (HCP) and transporters such as TSPO. Upon arrival in the nucleus, heme would post‐translationally activate heme‐activated transcription factors (HA‐TFs) including the nuclear factor Y (NF‐Y) class of transcription factors. We propose GluTR, encoding the first rate‐limiting enzyme of the tetrapyrrole pathway, along with a suite of drought‐responsive and reactive oxygen species (ROS) detoxification genes to be targets for this transcriptional activation. Heme‐induced transcriptional activation would initiate and reinforce ROS detoxification, an important mechanism allowing plants to adapt to the prevailing drought stress. Dashed arrows indicate ROS transcriptionally induce genes encoding tetrapyrrole enzymes. Red question marks denote mechanistic points warranting further investigations.

Possible Homo sapiens genes, matched automatically to the figure's text: TF, TSPO
